Organism: Parvibaculum lavamentivorans (strain DS-1 / DSM 13023 / NCIMB 13966)

Sub-pathway: L-isoleucine from 2-oxobutanoate
Step 2 of 4: Ketol-acid reductoisomerase (NADP(+)), gene ilvC (Plav_2466), UniProt A7HVZ2, EC 1.1.1.86
  (2R)-2,3-dihydroxy-3-methylbutanoate + NADP(+) = (2S)-2-acetolactate + NADPH + H(+) [RHEA:22068]
  (2R,3R)-2,3-dihydroxy-3-methylpentanoate + NADP(+) = (S)-2-ethyl-2-hydroxy-3-oxobutanoate + NADPH + H(+) [RHEA:13493]
  Cofactors: Mg(2+)
  Evidence for the pathway: by sequence model
Step 3 of 4: Dihydroxy-acid dehydratase, gene ilvD (Plav_3010), UniProt A7HXI4, EC 4.2.1.9
  (2R)-2,3-dihydroxy-3-methylbutanoate => 3-methyl-2-oxobutanoate + H2O [RHEA:24809]
  (2R,3R)-2,3-dihydroxy-3-methylpentanoate => (S)-3-methyl-2-oxopentanoate + H2O [RHEA:27694]
  Cofactors: [2Fe-2S] cluster, Mg(2+)
  Evidence for the pathway: by sequence model

Pathway: L-isoleucine biosynthesis (amino-acid biosynthesis) in Parvibaculum lavamentivorans (strain DS-1 / DSM 13023 / NCIMB 13966).
